Pathway figure: Erythrocytosis: genes and pathways involved in disease development
Paper: Erythrocytosis: genes and pathways involved in disease development. Jernej Gašperšič, et al. Blood Transfus. 2021 Nov;19(6):518-532. PMC8580782, F0
Text mining of the figure suggests these Homo sapiens genes: EPO, VHL, EGLN1, CREBBP, ARNT, ZNF197, LDHA, MMP9, PGK1

Caption: Pathways associated with erythrocytosis(A) The genes involved in the hypoxia-inducible factor (HIF) – erythropoietin (EPO) pathway in the kidneys. (B) Genes involved in the EPO – erythropoietin receptor (EPOR) signalling pathway in erythroid progenitors. (C) Genes affecting haemoglobin-oxygen affinity in erythrocytes.
